Organism: Brucella abortus (strain 2308)

Member: Elongation factor P, gene efp (BAB1_1722), UniProt Q2YRC4
  Location: Cytoplasm
  Function: Involved in peptide bond synthesis. Stimulates efficient translation and peptide-bond synthesis on native or reconstituted 70S ribosomes in vitro. Probably functions indirectly by altering the affinity of the ribosome for aminoacyl-tRNA, thus increasing their reactivity as acceptors for peptidyl transferase.
  Evidence for the pathway: by sequence model

Pathway: polypeptide chain elongation (protein biosynthesis) in Brucella abortus (strain 2308).
